Gene list: CARBOHYDRATE_ESTERASE_GENE_FAMILIES_CARBOHYDRATE_ESTERASE_FAMILY_8
Species: Arabidopsis thaliana
Database: PlantGSEA
Description: Carbohydrate Esterase Gene Families ,Carbohydrate Esterase Family 8
Collection: other

Genes (54):
AT1G02810, AT1G05310, AT1G11370, AT1G11590, AT1G23200, AT2G19150, AT2G26440, AT2G26450, AT2G45220, AT2G47550, AT3G05610, AT3G05620, AT3G06830, AT3G10720, AT3G14320, AT3G16970, AT3G24120, AT3G29080, AT3G43270, AT3G47400, AT3G49220, AT3G60730, AT4G02300, AT4G02320, AT4G03930,
AT4G15980, AT4G33230, AT5G04960, AT5G07410, AT5G07420, AT5G07430, AT5G09760, AT5G49180, AT5G51490, AT5G51500, AT5G61570, AT5G64640, ATPMEPCRB, PME1, PME2, PME3, PME38, PME44, PME5, PME61, PME7, PMEPCRA, PMEPCRF, PPME1, QRT1,
RHS12, VGD1, VGDH1, VGDH2
